Organism: Homo sapiens

Complexes listed under this subunit:
- [this subunit] x2 [PDB; PDB:6ldy, PDB:6ldw]
- MAP2K5 x2, [this subunit] x2 [PDB; PDB:2npt]
- SMYD3 x2, [this subunit] x2 [PDB; PDB:5ex0, PDB:5hq8]

Subunit: MAP3K2